CD96 interactions
KEGG network element N01955, Homo sapiens
Type: Reference

Definition:
(NECTIN1,NECL5) == CD96

Steps:
Step 1: (NECTIN1,NECL5) (NECTIN1, PVR) forms a complex with CD96.

Genes:
* NECTIN1; nectin cell adhesion molecule 1 (GeneID 5818)
* PVR; PVR cell adhesion molecule (GeneID 5817)
* CD96; CD96 molecule (GeneID 10225)

Network maps:
* IgSF CAM signaling (nt06546)

Pathways:
* IGSF CAM signaling (hsa04517)

References:
* Hermans D et al. Nectins and Nectin-like molecules drive vascular development and barrier function. Angiogenesis 26:349-362 (2023) doi:10.1007/s10456-023-09871-y
* Hermans D et al. Nectin Family Ligands Trigger Immune Effector Functions in Health and Autoimmunity. Biology (Basel) 12:biology12030452 (2023) doi:10.3390/biology12030452
